photon (662 to 691 nm, red) (cpd30509) in ModelSEED biochemistry

Formed in:
- photon (380 to 750 nm, visible spectrum) [third compartment] <=> 4.26984e-05 photon (281 to 306 nm, UVB) [inside] + 0.0882531 photon (406 to 454 nm, indigo/blue) [outside] + 0.187391 photon (378 to 482 nm, violet/blue) [outside] + 0.114958 photon (417 to 472 nm, indigo/blue) [outside] + 0.195815 photon (451 to 526 nm, blue/green) [inside] + 0.185664 photon (608 to 666 nm, orange/red) [outside] + 0.0836165 photon (659 to 684 nm, red) [outside] + 0.0944049 photon (662 to 691 nm, red) [outside] (rxn34330)
- photon (380 to 750 nm, visible spectrum) [third compartment] <=> 0.00912663 photon (281 to 306 nm, UVB) [inside] + 0.107054 photon (406 to 454 nm, indigo/blue) [outside] + 0.224062 photon (378 to 482 nm, violet/blue) [outside] + 0.133592 photon (417 to 472 nm, indigo/blue) [outside] + 0.209677 photon (451 to 526 nm, blue/green) [inside] + 0.171752 photon (608 to 666 nm, orange/red) [outside] + 0.0728979 photon (659 to 684 nm, red) [outside] + 0.0843155 photon (662 to 691 nm, red) [outside] (rxn34331)
- photon (380 to 750 nm, visible spectrum) [third compartment] <=> 1.65225e-05 photon (281 to 306 nm, UVB) [inside] + 0.00999388 photon (406 to 454 nm, indigo/blue) [outside] + 0.0246023 photon (378 to 482 nm, violet/blue) [outside] + 0.0162762 photon (417 to 472 nm, indigo/blue) [outside] + 0.053691 photon (451 to 526 nm, blue/green) [inside] + 0.229913 photon (608 to 666 nm, orange/red) [outside] + 0.127541 photon (659 to 684 nm, red) [outside] + 0.152917 photon (662 to 691 nm, red) [outside] (rxn34332)
- photon (380 to 750 nm, visible spectrum) [third compartment] <=> 0.0226083 photon (281 to 306 nm, UVB) [inside] + 0.152956 photon (406 to 454 nm, indigo/blue) [outside] + 0.231224 photon (378 to 482 nm, violet/blue) [outside] + 0.152106 photon (417 to 472 nm, indigo/blue) [outside] + 0.110378 photon (451 to 526 nm, blue/green) [inside] + 0.159332 photon (608 to 666 nm, orange/red) [outside] + 0.0351273 photon (659 to 684 nm, red) [outside] + 0.037872 photon (662 to 691 nm, red) [outside] (rxn34333)
- photon (380 to 750 nm, visible spectrum) [third compartment] <=> 9.86916e-05 photon (281 to 306 nm, UVB) [inside] + 0.0979155 photon (406 to 454 nm, indigo/blue) [outside] + 0.15074 photon (378 to 482 nm, violet/blue) [outside] + 0.107797 photon (417 to 472 nm, indigo/blue) [outside] + 0.111377 photon (451 to 526 nm, blue/green) [inside] + 0.194659 photon (608 to 666 nm, orange/red) [outside] + 0.0307226 photon (659 to 684 nm, red) [outside] + 0.0313578 photon (662 to 691 nm, red) [outside] (rxn34334)
- photon (380 to 750 nm, visible spectrum) [third compartment] <=> 0.12093 photon (406 to 454 nm, indigo/blue) [inside] + 0.191655 photon (378 to 482 nm, violet/blue) [inside] + 0.134004 photon (417 to 472 nm, indigo/blue) [inside] + 0.190838 photon (451 to 526 nm, blue/green) [outside] + 0.119049 photon (608 to 666 nm, orange/red) [inside] + 0.0401929 photon (659 to 684 nm, red) [inside] + 0.0452113 photon (662 to 691 nm, red) [inside] (rxn34335)
- photon (380 to 750 nm, visible spectrum) [third compartment] <=> 0.0151965 photon (406 to 454 nm, indigo/blue) [inside] + 0.0328055 photon (378 to 482 nm, violet/blue) [inside] + 0.02772 photon (417 to 472 nm, indigo/blue) [inside] + 0.0581938 photon (451 to 526 nm, blue/green) [outside] + 0.242893 photon (608 to 666 nm, orange/red) [inside] + 0.0514568 photon (659 to 684 nm, red) [inside] + 0.0536969 photon (662 to 691 nm, red) [inside] (rxn34336)
- photon (380 to 750 nm, visible spectrum) [third compartment] <=> 4.11266e-05 photon (281 to 306 nm, UVB) [inside] + 0.0754123 photon (406 to 454 nm, indigo/blue) [outside] + 0.117406 photon (378 to 482 nm, violet/blue) [outside] + 0.0830332 photon (417 to 472 nm, indigo/blue) [outside] + 0.0941283 photon (451 to 526 nm, blue/green) [inside] + 0.20333 photon (608 to 666 nm, orange/red) [outside] + 0.0570026 photon (659 to 684 nm, red) [outside] + 0.0643077 photon (662 to 691 nm, red) [outside] (rxn34337)
- photon (380 to 750 nm, visible spectrum) [third compartment] <=> 0.000222204 photon (281 to 306 nm, UVB) [inside] + 0.00711767 photon (406 to 454 nm, indigo/blue) [outside] + 0.0459156 photon (378 to 482 nm, violet/blue) [outside] + 0.0273521 photon (417 to 472 nm, indigo/blue) [outside] + 0.151853 photon (451 to 526 nm, blue/green) [inside] + 0.256809 photon (608 to 666 nm, orange/red) [outside] + 0.0703213 photon (659 to 684 nm, red) [outside] + 0.0753153 photon (662 to 691 nm, red) [outside] (rxn34338)
- photon (380 to 750 nm, visible spectrum) [outside] <=> 0.870291 photon (608 to 666 nm, orange/red) [inside] + 0.274325 photon (659 to 684 nm, red) [inside] + 0.195494 photon (662 to 691 nm, red) [inside] (rxn34339)
- photon (380 to 750 nm, visible spectrum) [outside] <=> 0.265728 photon (608 to 666 nm, orange/red) [inside] + 0.660147 photon (659 to 684 nm, red) [inside] + 0.725321 photon (662 to 691 nm, red) [inside] (rxn34340)
- photon (380 to 750 nm, visible spectrum) [outside] <=> 0.220794 photon (608 to 666 nm, orange/red) [inside] + 0.638343 photon (659 to 684 nm, red) [inside] + 0.733622 photon (662 to 691 nm, red) [inside] (rxn34341)
Consumed in:
- Oxidizedferredoxin + 2 Plastocyanin(Cu+) + 2 photon (662 to 691 nm, red) <=> Reducedferredoxin + 2 Plastocyanin(Cu2+) (rxn35367)